Reactions and enzymes of one metabolic pathway
- NADH:ubiquinone reductase (H+-translocating) (EC 7.1.1.2) [Homo sapiens NDUFS1, NDUFS2, NDUFS3, NDUFS7, NDUFS8, NDUFV1, NDUFV2, MT-ND1, MT-ND2, MT-ND3, MT-ND4L, MT-ND4; Mus musculus Ndufs1, Ndufs2, Ndufs3, Ndufs7, Ndufs8, Ndufv1, Ndufv2, Mtnd1, mt-Nd2, mt-Nd3, Mtnd4l, Mtnd4; Arabidopsis thaliana At1g79010, At1g16700, EMB1467, NAD7, NAD9, At5g11770, At5g08530, At4g02580, ND1, ND2, ND3, ND4L; Bacillus subtilis subsp. subtilis str. 168 ahpF]; NADH:ubiquinone reductase (Na+-transporting) (EC 7.2.1.1); NADPH dehydrogenase (quinone) (EC 1.6.5.10) [Homo sapiens CBR3, CBR4; Mus musculus Cbr3, Cbr4; Escherichia coli K-12 mdaB, nfsA]; NADH dehydrogenase (quinone) (EC 1.6.5.11); NAD(P)H dehydrogenase (quinone) (EC 1.6.5.2) [Homo sapiens NQO1; Mus musculus Nqo1; Escherichia coli K-12 chrR, kefF, kefG, nfsB, wrbA, qorB; Arabidopsis thaliana FQR1, At4g27270, At4g36750, At5g58800, NQR]; NADH:quinone reductase (non-electrogenic) (EC 1.6.5.9) [Saccharomyces cerevisiae S288C NDE1, NDE2, NDI1; Escherichia coli K-12 ndh; Arabidopsis thaliana NDA1, NDA2, NDB1, NDB2, NDB3, NDB4, NDC1]; NADH dehydrogenase (EC 1.6.99.3); dihydrolipoyl dehydrogenase (EC 1.8.1.4) [Homo sapiens DLD; Mus musculus Dld; Saccharomyces cerevisiae S288C LPD1; Escherichia coli K-12 lpdA; Arabidopsis thaliana LPD1, LPD2; Bacillus subtilis subsp. subtilis str. 168 pdhD, bfmBC, acoL]; alcohol dehydrogenase (EC 1.1.1.1) [Homo sapiens ADH1A, ADH1B, ADH1C, ADH6, ADH7, ADH5; Mus musculus Adh1, Adh7, Adh5; Saccharomyces cerevisiae S288C ADH1, ADH2, ADH3, ADH4, ADH5, SFA1; Escherichia coli K-12 yiaY, adhE, adhP, eutG, frmA; Arabidopsis thaliana ADH1, At1g22430, At1g22440, At1g32780, At1g64710, At4g22110, At5g24760, At5g42250, ADH2]: NADH + ubiquinone + 6 H+[side 1] = NAD+ + ubiquinol + 7 H+[side 2]
   note: natural substrates, multi-step reaction
   ids: KEGG R02163; MetaCyc NADH-DEHYDROG-A-RXN,RXN0-5330; SABIO-RK 11397,566; BRENDA BR36921,BS377313
- ubiquinol oxidase (non-electrogenic) (EC 1.10.3.11) [Arabidopsis thaliana AOX1A, AOX1B, AOX1C, AOX2, AOX3, AOX4];  (EC 1.11.1); peroxidase (EC 1.11.1.7) [Homo sapiens EPX, LPO; Mus musculus Epx, Lpo; Arabidopsis thaliana PER10, PER11, PER12, PER13, PER14, PER15, PER16, PER17, PER18, PER19, PER1, PER20]; ubiquinol oxidase (H+-transporting) (EC 7.1.1.3) [Escherichia coli K-12 appB, appC, cyoB]; menaquinol oxidase (H+-transporting) (EC 7.1.1.5); quinol oxidase (electrogenic, proton-motive force generating) (EC 7.1.1.7) [Escherichia coli K-12 cydA, cydB, cydX; Bacillus subtilis subsp. subtilis str. 168 cydA, cydB]: 2 ubiquinol + O2 + n H+[side 1] = 2 ubiquinone + 2 H2O + n H+[side 2]
   note: natural substrates
   ids: MetaCyc RXN-19778,RXN-21817,RXN-6883,RXN0-5266,RXN0-5268; BRENDA BR49581,BS424473,BS442059
Gene names in square brackets are Swiss-Prot proteins with that EC number.

Pathway: NADH to cytochrome bd oxidase electron transfer I (MetaCyc pathway; reactions matched in BKMS-react)